Text mining of the figure suggests these Homo sapiens genes: RELN, VLDLR, SRC, DAB1, GSK3B

Caption: Schematic diagram showing the possible effects of the reelin pathway in protection from CM. Reelin (RELN) is an extracellular matrix serine protease expressed in some neurons, such as GABAergic interneurons, which inhibit excitotoxic neurotransmission [45]. RELN that is secreted into the extracellular space acts by paracrine and autocrine mechanisms. RELN interacts with very low-density lipoprotein receptors (VLDLR) and apolipoprotein E type 2 receptors (ApoER2) leading to tyrosine phosphorylation of the adaptor protein Disabled-1 (DAB1) by the SRC family kinases (SRC) [42]. DAB1 activation, in turn, activates PI3K/Akt signalling, which has been implicated in neuronal migration during development and adulthood. In addition, phosphorylated DAB1 interacts with LIS1, a protein encoded by Pafah1b1, which associates with microtubules and modulates neuronal migration [46]. LIS1 may be required for regulating crucial steps of reelin-dependent neuronal positioning. In parallel, phosphorylated DAB1 inhibits glycogen synthase kinase 3β (GSK3β), a kinase known to phosphorylate Tau protein at multiple sites. Therefore, the activation of RELN pathway diminishes the level of hyperphosphorylated Tau protein, which is a biomarker of brain injury. In particular, hyperphosphorylated Tau protein is a component of the neurofibrillary tangles involved in Alzheimer's disease. Reln, Dab1 and Pafah1b1 were shown to be over-expressed in CM-R mice compared to CM-S mice. The activation of RELN signalling may inhibit excitotoxic neurotransmission and Tau phosphorylation, and may activate neurogenesis in CM-R mice. This may lead to diminished brain injury and to increased brain injury repair. Solid arrows represent influences on the activity of proteins or physiological mechanisms. Dashed arrows represent impaired effects on the activity of proteins or physiological mechanisms. Negative signs indicate inhibition, and positive signs indicate activation.
Paper: Gene expression analysis reveals early changes in several molecular pathways in cerebral malaria-susceptible mice versus cerebral malaria-resistant mice. Nicolas F Delahaye, et al. BMC Genomics. 2007;8:452-452. PMC2246131, F7
Pathway figure: Schematic diagram showing the possible effects of the reelin pathway in protection from CM
